Type: microRNA
Organism: Homo sapiens

Targets:
- [this microRNA] represses the expression of IKBKG by post transcriptional regulation. PMID 25623956

Regulator: hsamir7085p
Identifier: URS000019D79B_9606